Organism: Delftia acidovorans (strain DSM 14801 / SPH-1)

Sub-pathway: LL-2,6-diaminopimelate from (S)-tetrahydrodipicolinate (succinylase route)
Step 1 of 3: 2,3,4,5-tetrahydropyridine-2,6-dicarboxylate N-succinyltransferase, gene dapD (Daci_3616), UniProt A9BZY8, EC 2.3.1.117
  (S)-2,3,4,5-tetrahydrodipicolinate + succinyl-CoA + H2O = (S)-2-succinylamino-6-oxoheptanedioate + CoA [RHEA:17325]
  Location: Cytoplasm
  Evidence for the pathway: by sequence model
Step 3 of 3: Succinyl-diaminopimelate desuccinylase, gene dapE (Daci_3614), UniProt A9BZY6, EC 3.5.1.18
  N-succinyl-(2S,6S)-2,6-diaminopimelate + H2O = (2S,6S)-2,6-diaminopimelate + succinate [RHEA:22608]
  Cofactors: Zn(2+), Co(2+)
  Function: Catalyzes the hydrolysis of N-succinyl-L,L-diaminopimelic acid (SDAP), forming succinate and LL-2,6-diaminopimelate (DAP), an intermediate involved in the bacterial biosynthesis of lysine and meso-diaminopimelic acid, an essential component of bacterial cell walls.
  Evidence for the pathway: by sequence model

Pathway: L-lysine biosynthesis via DAP pathway (amino-acid biosynthesis) in Delftia acidovorans (strain DSM 14801 / SPH-1).
